Amenamevir (JAN/INN)
KEGG drug D10564
Also called: Amenalief (TN)

Properties:
- Formula: C24H26N4O5S
- Exact mass: 482.1624
- Mol weight: 482.55

Efficacy:
- Antiviral, Helicase-primase inhibitor

Targets:
- Herpesvirus helicase-primase complex

Pathways of the targets:
- Viral replication (ko03240)

Metabolism:
- Enzyme: CYP3A

Interactions:
- CYP induction: CYP3A, CYP2B6

Class:
- Metabolizing enzyme substrate
- DG01633  CYP3A/CYP3A4 substrate
- Metabolizing enzyme inducer
- DG02891  CYP2B6 inducer
- DG02853  CYP3A/CYP3A4 inducer

Classification:
- Anatomical Therapeutic Chemical (ATC) classification > J ANTIINFECTIVES FOR SYSTEMIC USE > J05 ANTIVIRALS FOR SYSTEMIC USE > J05A DIRECT ACTING ANTIVIRALS > J05AX Other antivirals > J05AX26 Amenamevir
- Therapeutic category of drugs in Japan > 6  Agents against pathologic organisms and parasites > 62  Chemotherapeutics > 625  Antivirals > 6250  Antivirals
- Drug groups > Metabolizing enzyme substrate > DG01633  CYP3A/CYP3A4 substrate
- Drug groups > Metabolizing enzyme inducer > DG02891  CYP2B6 inducer
- Drug groups > Metabolizing enzyme inducer > DG02853  CYP3A/CYP3A4 inducer
- Antimicrobials > Antivirals > Genome replication inhibitor > Other inhibitor
- Antimicrobials abbreviations > Antivirals > Genome replication inhibitor > Other inhibitor
- New drug approvals in Japan [br08318.html] > Drugs with new active ingredients
- New drug approvals in the USA, Europe and Japan [br08328.html] > Approval dates by FDA, EMA and PMDA
- Drug metabolizing enzymes and transporters [br08309.html] > Drug metabolizing enzymes

Comment:
- Therapeutic category: 6250
- ATC code: J05AX26
- Product: D10564<JP>

Cross-references:
- CAS: 841301-32-4
- PubChem: 254741526
